Automatic matches of the figure's words to Homo sapiens gene names (unchecked): AKT2, AKT1, SOD3

Caption: . A model for the insulin signaling pathway in the control of GO toxicity in nematodes.
Paper: Intestinal Insulin Signaling Encodes Two Different Molecular Mechanisms for the Shortened Longevity Induced by Graphene Oxide in Caenorhabditis elegans. Yunli Zhao, et al. Sci Rep. 2016;6:24024. PMC4819199, F7
Pathway figure: Intestinal Insulin Signaling Encodes Two Different Molecular Mechanisms for the Shortened Longevity Induced by Graphene Oxide in Caenorhabditis elegans
